S-sulindac
Homo sapiens, Comparative Toxicogenomics Database, MeSH C539817

S-sulindac results in increased expression of mRNA:
- G6PD, GCLC, GCLM, GSR, GSTA2 (PMID 19276279)

S-sulindac results in decreased activity of protein:
- CYP1A1, CYP1A2, CYP1B1 (PMID 19276279)

Interactions in context:
- S-sulindac inhibits the reaction [Tetrachlorodibenzodioxin results in increased activity of AHR protein] (PMID 19276279)
- S-sulindac inhibits the reaction [9,10-Dimethyl-1,2-benzanthracene results in increased activity of CYP1A1 protein] (PMID 19276279)
- S-sulindac inhibits the reaction [9,10-Dimethyl-1,2-benzanthracene results in increased expression of CYP1A1 mRNA] (PMID 19276279)
- S-sulindac inhibits the reaction [Benzo(a)pyrene results in increased activity of CYP1A1 protein] (PMID 19276279)
- S-sulindac inhibits the reaction [Tetrachlorodibenzodioxin results in increased activity of CYP1A1 protein] (PMID 19276279)
- S-sulindac inhibits the reaction [Tetrachlorodibenzodioxin results in increased expression of CYP1A1 mRNA] (PMID 19276279)
- S-sulindac inhibits the reaction [9,10-Dimethyl-1,2-benzanthracene results in increased expression of CYP1A2 mRNA] (PMID 19276279)
- S-sulindac inhibits the reaction [Tetrachlorodibenzodioxin results in increased expression of CYP1A2 mRNA] (PMID 19276279)
- S-sulindac inhibits the reaction [9,10-Dimethyl-1,2-benzanthracene results in increased expression of CYP1B1 mRNA] (PMID 19276279)
- S-sulindac inhibits the reaction [Tetrachlorodibenzodioxin results in increased expression of CYP1B1 mRNA] (PMID 19276279)
